Organism: Homo sapiens
Source: CollecTRI2
Regulator class: other regulator or complex
Content: signed links from curated resources and from text mining of abstracts (ExTRI2); counts in brackets are statements of an increase or a decrease

Repressed targets (1):
- SPRY4 (sprouty RTK signaling antagonist 4): SIGNOR (0 up, 3 down); PMID 15705594

Regulator: FZD9 (frizzled class receptor 9)
